Organism: Streptococcus mutans UA159
Source: RegPrecise 3
Regulator type: Transcription factor
Regulation mode: repressor
Size: 1 genes in 1 operons
Method: comparative genomics reconstruction; positions are relative to the first gene's start codon

Regulated operons:
Operon bioY2
  Site: ATAGTTAAC-(16)-GTTAACTAA at -48 (score 8.7)
  bioY2 (SMU.1827): Substrate-specific component BioY of biotin ECF transporter

Regulon: BirA regulon
Biological process: Biotin biosynthesis
Effector: Biotin
Regulator family: BirA
Regulator locus tag: SMU.1578
Regulog: BirA - Streptococcaceae
